P2ry1
Organism: Mus musculus
Protein name: P2Y purinoceptor 1

Ligands in cell-cell communication lists:
1. ADP: listed by MEBOCOST; metabolite receptor; PMID 24335194
2. Adenosine triphosphate: listed by MEBOCOST; metabolite receptor; PMID 24335194
3. Agt (Angiotensinogen): listed by NicheNet v1; predicted
4. Avp (Vasopressin-neurophysin 2-copeptin): listed by NicheNet v1; predicted
5. Cck (Cholecystokinin): listed by NicheNet v1; predicted
6. Edn1 (Endothelin-1): listed by NicheNet v1; predicted
7. Edn2 (Endothelin-2): listed by NicheNet v1; predicted
8. Edn3 (Endothelin-3): listed by NicheNet v1; predicted
9. F2 (Prothrombin): listed by NicheNet v1; predicted
10. Gast (Gastrin): listed by NicheNet v1; predicted
11. Gcg (Pro-glucagon): listed by NicheNet v1; predicted
12. Ghrl (Appetite-regulating hormone): listed by NicheNet v1; predicted
13. Gnrh1 (Progonadoliberin-1): listed by NicheNet v1; predicted
14. Grp (Gastrin-releasing peptide): listed by NicheNet v1; predicted
15. Hcrt (Hypocretin neuropeptide precursor): listed by NicheNet v1; predicted
16. Nmb (Neuromedin-B): listed by NicheNet v1; predicted
17. Npff (Pro-FMRFamide-related neuropeptide FF): listed by NicheNet v1; predicted
18. Nts (Neurotensin/neuromedin N): listed by NicheNet v1; predicted
19. Oxt (Oxytocin-neurophysin 1): listed by NicheNet v1; predicted
20. Pmch (Pro-MCH): listed by NicheNet v1; predicted
21. Prok1 (Prokineticin-1): listed by NicheNet v1; predicted
22. Qrfp (Orexigenic neuropeptide QRFP): listed by NicheNet v1; predicted
23. Saa1 (Serum amyloid A-1 protein): listed by NicheNet v1; predicted
24. Trh (Pro-thyrotropin-releasing hormone): listed by NicheNet v1; predicted
25. Uts2 (Urotensin-2): listed by NicheNet v1; predicted
26. Uts2b (Urotensin-2B): listed by NicheNet v1; predicted
27. Xcl1 (Lymphotactin): listed by NicheNet v1; predicted